MNXR168414: reaction in the MetaNetX namespace

Reaction: (3beta)-hydroxy-cholest-5-en-26-al + O2 + NADPH = NADP(+) + (3beta)-hydroxy-cholest-5-en-26-oate + H2O
Mass and charge balanced.
Compounds:
- (3beta)-hydroxy-cholest-5-en-26-al (MNXM145988; chebi:84145), C27H44O2, charge 0, SMILES CC(C=O)CCC[C@@H](C)[C@H]1CC[C@H]2[C@@H]3CC=C4C[C@@H](O)CC[C@]4(C)[C@H]3CC[C@]12C
- O2 (MNXM735438; chebi:15379), O2, charge 0, SMILES O=O
- NADPH (MNXM738702; chebi:57783), C21H26N7O17P3, charge -4, SMILES NC(=O)C1=CN([C@@H]2O[C@H](COP(=O)([O-])OP(=O)([O-])OC[C@H]3O[C@@H](N4C=NC5=C4N=CN=C5N)[C@H](OP(=O)([O-])[O-])[C@@H]3O)[C@@H](O)[C@H]2O)C=CC1
- NADP(+) (MNXM5; chebi:58349), C21H25N7O17P3, charge -3, SMILES NC(=O)C1=CC=C[N+]([C@@H]2O[C@H](COP(=O)([O-])OP(=O)([O-])OC[C@H]3O[C@@H](N4C=NC5=C4N=CN=C5N)[C@H](OP(=O)([O-])[O-])[C@@H]3O)[C@@H](O)[C@H]2O)=C1
- (3beta)-hydroxy-cholest-5-en-26-oate (MNXM725963; chebi:84146), C27H43O3, charge -1, SMILES CC(CCC[C@@H](C)[C@H]1CC[C@H]2[C@@H]3CC=C4C[C@@H](O)CC[C@]4(C)[C@H]3CC[C@]12C)C(=O)[O-]
- H2O (WATER; mnx:WATER), H2O, charge 0, SMILES [H]O[H]

The same reaction in each source database:
- Rhea 43844: (3beta)-hydroxy-cholest-5-en-26-al + NADPH + O2 = (3beta)-hydroxy-cholest-5-en-26-oate + NADP(+) + H2O
